Pathway figure: Integrated mechanism of network pharmacology and metabolomic analysis
Paper: Integrated Network Pharmacology and Metabonomics to Reveal the Myocardial Protection Effect of Huang-Lian-Jie-Du-Tang on Myocardial Ischemia. Li Li, et al. Front Pharmacol. 2020;11:589175. PMC7890363, F9
Automatic matches of the figure's words to Homo sapiens gene names (unchecked): IL17A, HRAS, KRAS, NRAS, MAPK14, MAPK3, MAPK8, MAPK11, MAPK13, MAPK12, MAPK1, MAPK9, MAPK10, PIK3CA, PIK3CG, PIK3R3, PIK3R4, PIK3CB, PIK3CD, PIK3R5, PIK3R6, AKT2, AKT3, AKT1

Caption: Integrated mechanism of network pharmacology and metabolomic analysis. The main signaling pathways, differentially regulated metabolites, and metabolic pathways were combined logically through the biological functions. From the pathway perspective, the HLJDT targets were significantly enriched in seven pathways including Th17 differentiation, IL-17, RAS, MAPK, Pi3k-Akt, sphingolipid, and fluid shear stress signaling pathways, which were critical in the regulation of the immune, inflammation, oxidative stress, and apoptosis process associated with MI. From the metabolomics perspective, the GO and KEGG pathway enrichment analysis of the differential metabolites revealed consistent results. In summary, network pharmacology analysis suggested that HLJDT could act as an immunomodulatory, anti-inflammatory, antioxidant stress, and anti-apoptotic agent to exert anti-MI effects.
